SEED subsystem: Cytochrome B6-F complex

The cytochrome bc1 complex of the respirator chain and the b6 f complex of OXYGENIC photosynthesis have long been known (Hauska et al., 1983) to be similar in (a) their redox prosthetic groups, which are present in the same stoichiometry, two b- and one c-type heme, one [2Fe-2S] cluster per unit; (b) use of quinol/semiquinol as electron and proton donor; and (c) their functions:
(i) mediation of electron transfer between the major integral electron donor (dehydrogenases and photosystem II, respectively) an acceptor (cytochrome oxidase and photosystem I) complexes
(ii) electrogenic charge transfer and H+ translocation (Soriano et al., 1999).

But there are several important differences between bc1 and b6f (Soriano et al., 1999) as well:

1. The cyt b (bc1) polypeptide with eight TM helices A-H is replaced in the b6 f complex by two smaller integral polypeptides (cyt b6 and subunit IV) consisting of helices A-D and E-G (Widger et al., 1984).

2. Cytochromes f and c1 are completely different in terms of both proteins sequence and structure, except for both being c-type cytochromes with the characteristic Cys-X-Y-Cys-His c-heme binding sequence motif.

3. While the four larger subunits of the b6 f complex have structural and/or functional similarity to that of bc1, the 3(4) small subunits are unique to the b6 f complex.

4. There are one molecule each of chlorophyll a (Huang et al., 1994) and beta-carotene (Zhang et al., 1999a) present in the b6 f complex (absent in bc1).

5. Lipid content can be different, as there are 5 molecules per monomer of the unique lipid monogalactosyl-diacylglycerol present in the b6 f complex (Soriano et al., 1999).

The bc1 complexes are encoded in Subsystem:Ubiquinone_Menaquinone-cytochrome_c_reductase_complexes.

References:

1. G.M. Soriano, M.V. Ponamarev, C.J. Carrell, D. Xia, J.L. Smith, and W.A. Cramer. 1999. Comparison of the Cytochrome bc1 Complex with the Anticipated Structure of the Cytochrome b6 f Complex: De Plus Ca Change de Plus C’est la Meme Chose. Journal of Bioenergetics and Biomembranes, 31(3):201-213

Observations, conjectures:

1. Missing small subunits -
Cytochrome b6-f complex of cyanobacteria is formed by four main relatively large subnits (PetA, PetB, PetC, and PetD) and several small hydrophobic 3.2-4.2 kDa polypeptides PetG, L, M, and N. In addition to these subunits, plant cyt b6/f complex contains PetH (PMID: 11483610). While orthologs of large conserved subunits are easily identifiable in a genome sequence, the small subunits are often overlooked during ORF calling due to their small size. Hence, the absence of orthologs of small subunits in a genome does NOT imply nonfunctional cyt b6-f complex.

2. PetC protein family -

3. A speculation/prediction:
While biological significance of the presence of different Rieske proteins is not clear, I can’t help noting, that ALL “mono-PetC” species identified so far are strict photoautptrophs, while all (but one – see below) “multiple-PetC” species are capable of photoheterotrophic growth (inferior to photoautrophy in a life of a cyanobacterium). Since cytochrome b6/f complex in cyanobacteria is an essential component of both the respiratory and photosynthetic electron transfer chain, can it be that substitution of the default “photoautotrophic” PetC1 Rieske protein for a different one in the cyt b6/f complex is a necessary requirement for activation of (photo)heterotrophic growth based solely on respiratory electron chain?

Nostoc (Anabaena) sp. PCC 7120 – the only exception of this observation – is an interesting case in itself. Comparative genomic analysis of central carbon metabolism in cyanobacteria (conducted earlier by Dr. Ivanova et al.) has detected consistent differences between obligate and facultative photoautotrophs in organization of glycolysis and TCA. Interestingly, Nostoc sp. PCC 7120 was an exception in that study as well: it was the only photoautotrophic cyanobacterium with “photoheterotrophic” type of its central carbon metabolism.
If this observation happens to be true, the presence of PetC protein family in a newly sequenced cyanobacterial genome along with specific features of central carbon metabolism could be used for prediction of its growth capabilities.